Caption: Simplified scheme for fatty acid modification in Brassicas. Fatty acid (FA) elongation of 18:1-CoA is carried out by a protein complex containing the FA elongase, FAE1. Lysophosphatidylcholine acyltransferase (LPCAT) shuttles acyl groups between PC and the acyl-CoA pool. The polyunsaturated FA pathway involves desaturation of 18:1 (esterified to PC) by the FA desaturases, FAD2 and FAD3. 18:1-CoA and acyl-PC are the substrates for FAE1 and the FA desaturases, respectively. PDCT (phosphatidylcholine (PC):diacylglycerol (DAG) cholinephosphotransferase) is also named REDUCED OLEATE DESATURATION (ROD1) that modulates polyunsaturated FA (PUFA) content by interconverting PC and DAG, transferring 18:1 into PC for desaturation, and 18:2 and 18:3 into the triacylglycerol (TAG) biosynthetic pathway thereby increasing PUFA content in TAG (). Choline phosphotransferase (CPT) may also mediate the interconversion of DAG and PC but is not shown here for simplicity.
Paper: CRISPR/Cas9-Induced fad2 and rod1 Mutations Stacked With fae1 Confer High Oleic Acid Seed Oil in Pennycress (Thlaspi arvense L.). Brice A. Jarvis, et al. Front Plant Sci. 2021;12:652319. PMC8100250, F1
Pathway figure: CRISPR/Cas9-Induced fad2 and rod1 Mutations Stacked With fae1 Confer High Oleic Acid Seed Oil in Pennycress (Thlaspi arvense L.)
